PCGF5: innate immunity interactions
Curated in InnateDB. Organism: Homo sapiens.

RNF2 (RING1B) physically associates with PCGF5 (physical association). anti bait coimmunoprecipitation, epithelial cell, prostate gland, PMID 24457600